# c-di-GMP-specific phosphodiesterase
KEGG ortholog K13244
Symbol: pdeL
EC: 3.1.4.52

[Reactions catalysed]
  3',5'-Cyclic diGMP + H2O <=> 5'-Phosphoguanylyl(3'->5')guanosine (R08991)

[Functional classification]
  KEGG Orthology (KO) > Not Included in Pathway or Brite > Unclassified: metabolism > Enzymes with EC numbers
  Enzymes > 3. Hydrolases > 3.1  Acting on ester bonds > 3.1.4  Phosphoric-diester hydrolases > 3.1.4.52  cyclic-guanylate-specific phosphodiesterase

[Genes in model organisms]
  Escherichia coli K-12 MG1655: pdeL

[Cross-references]
  COG: COG2200 COG2197
  GO: 0071111

[References]
  Schmidt AJ et al. The ubiquitous protein domain EAL is a cyclic diguanylate-specific phosphodiesterase: enzymatically active and inactive EAL domains. J Bacteriol 187:4774-81 (2005) doi:10.1128/JB.187.14.4774-4781.2005
